ZRT2 (SGD:S000004120)
Organism: Saccharomyces cerevisiae S288C
Type: Gene Ontology causal activity model

Annotated activities:
- ZRT2 has low-affinity zinc ion transmembrane transporter activity [PMID 8798516]
- ZRT2 acts in zinc ion import across plasma membrane [PMID 8798516]
- ZRT2 has zinc ion binding [PMID 30358795]
Other statements:
- ZRT2 (located in endoplasmic reticulum) [PMID 26928762]
- ZRT2 (located in plasma membrane) [PMID 8798516]